Pathway from hippocampal molecular defects to AD neurotoxicity
Mitochondrial Molecular Abnormalities Revealed by Proteomic Analysis of Hippocampal Organelles of Mice Triple Transgenic for Alzheimer Disease. Haitao Yu, et al. Front Mol Neurosci. 2018;11:74. PMC5854685, F8

Pathway from hippocampal molecular defects to AD neurotoxicity. Proteomic analysis of subcellular organelles showed that many proteins were differentially expressed in mitochondria and nuclei, including ETC-related proteins, mitochondrial division-regulated proteins, oxidative stress-related proteins, and synaptic-related proteins, which in concert, correlate with neurodegeneration in the 3xTg-AD mouse model of Alzheimer disease. Protein dynamin-1 (DYN1) is a candidate for an early biomarker of AD.

Text mining of the figure suggests these Homo sapiens genes: IDH3A, CPLX2, PRDX6, PRDX3
